# AHSG
Type: protein
Organism: Homo sapiens
Identifier: P02765
Protein name: Alpha-2-HS-glycoprotein

Curated causal relations that act on it:
- FOXA2 (Hepatocyte nuclear factor 3-beta) increases the expression of AHSG by transcriptional regulation (indirect).
  Evidence (PMID 16595698): CCAAT enhancer binding protein beta and hepatocyte nuclear factor 3beta are necessary and sufficient to mediate dexamethasone-induced up-regulation of alpha2HS-glycoprotein/fetuin-A gene expression.